Pathway figure: Lytic cell death pathways of intestinal epithelial cells (IECs) during the intestinal diseases
Paper: Cell death of intestinal epithelial cells in intestinal diseases. Saravanan Subramanian, et al. Sheng Li Xue Bao. ;72(3):308-324. PMC7755516, F2
Candidate Homo sapiens genes, from OCR of the figure and alias matching: TNF, FADD, RIPK1, RIPK3, NLRP3, CASP1, MLKL, GSDMD, GPX4, IL1B
Candidate Mus musculus genes, from OCR of the figure and alias matching: Fasl, Tnf, Fadd, Ripk1, Ripk3, Nlrp3, Casp1, Mlkl, Gsdmd, Gpx4, Il1b

Caption: Lytic cell death pathways of intestinal epithelial cells (IECs) during the intestinal diseases. A: The inadequate release of TNF-α not only mediates IECs apoptosis, but also triggers necrotic cell death by inducing ROS, which acts as secondary messengers to regulate inflammation and its mediated signaling pathways during the presence of multiple pathological stimuli and stress condition. B: The binding of death ligands with their corresponding receptors (as shown in the figure) together with adapter proteins, but under caspase-8 or cIAP depletion, promotes the cell death pathways of necroptosis through the formation of necrosome RIPK1/RIPK3/MLKL, which leads to the phosphorylation of MLKL (p-MLKL). This event reduces the cell survival and anti-apoptotic pathways and increases the pro-inflammatory mediators along with intestinal barrier dysfunction and intestine permeability. C: Sensing of DAMPs or PAMPs by NLRs promotes the formation of inflammasome complex that involves NLRP3, ASC, and caspase-1 in the canonical pathway. In the non-canonical pathway, LPS leads to the activation of caspase-11 and results in cytoplasmic swelling and cytosolic content leakage along with DAMPs. Although pyroptosis occurs in inflammatory cells, it seems that pyroptosis in IECs plays an important role in the pathogenesis of chronic intestinal diseases, but several scientific pieces of evidences are needed to fill this gap. D: The increase in iron-dependent lipid peroxidation and lipid ROS accumulation and decrease in GPX4 activation through system Xc− inhibition lead to the destruction of IECs and intestinal hyperpermeability. However, the evidence for supporting ferroptosis in IECs is very less. DAMPS, Damage-associated molecular patterns; PAMPs, Pathogen-associated molecular pattern molecules; DAI, DNA-dependent activator of IFN-regulatory factors; MLKL, Mixed lineage kinase domain-like pseudokinase; NLRs, Nucleotide-binding oligomerization domain-like receptors; ASC, an apoptosis-associated speck-like protein containing a CARD domain; NLRP3, Nucleotide-binding oligomerization domain-, leucine-rich repeat-, and pyrin domain-containing protein 3; GPX4, glutathione peroxidase 4; LPS, lipo-polysaccharides; TLR4, Toll-like receptor 4; IL-1β, interleukin-1β; ROS, reactive oxygen species; GSDMD, gasdermin-D.
